Regulon: UxaR regulon
Species: Bacteroides uniformis ATCC 8492
Database: RegPrecise 3
Biological process: Glucuronate utilization; Galacturonate utilization
Effector: Glucuronate; Galacturonate
Regulator family: LacI
Regulator locus tag: BACUNI_00658
Regulog: UxaR - Bacteroidaceae
Regulator type: Transcription factor
Regulation mode: repressor
Size: 3 genes in 2 operons
Method: comparative genomics reconstruction; positions are relative to the first gene's start codon

Regulated operons:
Operon uxaR-uxaB
  Site: AAAATAATTCGTATCTTTGC at -87 (score 6.1)
  uxaR (BACUNI_00658): Predicted transcriptional regulator for galacturonate catabolism, LacI family
  uxaB (BACUNI_00657): Altronate oxidoreductase (EC 1.1.1.58)
Operon uxaC
  Site: GCAAAGATACGAATTATTTT at -166 (score 6.1)
  uxaC (BACUNI_00659): Uronate isomerase (EC 5.3.1.12)
